Complex: Collagen type XIX trimer
Organism: Homo sapiens
Complex Portal accession: CPX-1760
Also called: Type XIX collagen
Assembly: Homotrimer

Fibril-associated collagen with interrupted triple helices (FACIT). Localizes to basement membrane zones in differentiating muscle cells.

Properties: Triple-helices consisting of about 1000 amino acids per chain forming a coiled coil structure. Each polypeptide forms a left-handed helix in which every third residue, glycine, comes into the centre of the superhelix.

Gene Ontology: extracellular matrix structural constituent (GO:0005201); protein binding, bridging (GO:0030674); collagen type XIX trimer (GO:1990318)

Components:
- COL19A1 (Collagen alpha-1(XIX) chain, UniProt Q14993), 3 copies

Evidence: biological system reconstruction evidence based on inference from background scientific knowledge used in manual assertion (ECO:0005547)
References: PMID 1916105, PMID 17876790